Protein: Hnf4a (hepatic nuclear factor 4, alpha)
Species: Mus musculus
Database: PhosphoSitePlus regulatory sites
Protein type: DNA-binding; Nuclear receptor; Transcription factor
UniProt: P49698

Modified sites with a known effect (11):
- S143 phosphorylation: RISTRRSsYEDSSLP | function: molecular association, regulation | other binding: DNA (disrupted) | note: bile acid biosynthesis | PMID 28039934
- S190 phosphorylation: NITDVCEsMKEQLLV | domain Hormone_recep | function: molecular association, regulation | protein binding: SSU72 (induced) | PMID 34616001
- S262 phosphorylation: CPELAEMsRVSIRIL | domain Hormone_recep | function: molecular association, regulation | protein binding: SSU72 (induced) | PMID 34616001
- S265 phosphorylation: LAEMSRVsIRILDEL | domain Hormone_recep | function: molecular association, regulation | protein binding: SSU72 (induced) | PMID 34616001
- Y286 phosphorylation: LQIDDNEyACLKAII | domain Hormone_recep | function: molecular association, regulation | protein binding: SSU72 (induced) | PMID 34616001
- S303 phosphorylation: DPDAKGLsDPGKIKR | domain Hormone_recep | function: molecular association, regulation | protein binding: SSU72 (induced) | PMID 34616001
- K307 ubiquitylation: KGLSDPGkIKRLRSQ | domain Hormone_recep | function: protein degradation | process: transcription, induced | note: myocardial hypertrophy and decreased cardiac function following transverse aortic constriction (TAC) | PMID 38346961
- K309 ubiquitylation: LSDPGKIkRLRSQVQ | domain Hormone_recep | function: protein degradation | process: transcription, induced | note: myocardial hypertrophy and decreased cardiac function following transverse aortic constriction (TAC) | PMID 38346961
- S313 phosphorylation: GKIKRLRsQVQVSLE | domain Hormone_recep | process: carcinogenesis, inhibited; cell differentiation, induced | PMID 34616001
- S318 phosphorylation: LRSQVQVsLEDYIND | domain Hormone_recep | function: molecular association, regulation | protein binding: SSU72 (induced) | PMID 34616001
- K458 acetylation: GAITTIVkPPSAIPQ | function: protein degradation | note: SIRT2 interacts with HNF4-alpha and suppresses its degradation. Deacetylation is required for HNF-alpha stability. | PMID 33636024
